L-asparagine degradation III (mammalian) (MetaCyc pathway; reactions matched in BKMS-react)

- tryptophanyl aminopeptidase (EC 3.4.11.17); beta-aspartyl-peptidase (EC 3.4.19.5) [Homo sapiens ASRGL1; Mus musculus Asrgl1; Escherichia coli K-12 iaaA; Arabidopsis thaliana At5g61540, At5g08100, At3g16150]; asparaginase (EC 3.5.1.1) [Homo sapiens ASRGL1, ASPG; Mus musculus Asrgl1, Aspg; Saccharomyces cerevisiae S288C ASP3-1, ASP3-2, ASP3-3, ASP3-4, ASP1; Escherichia coli K-12 ansA, ansB; Bacillus subtilis subsp. subtilis str. 168 ansA, ansZ]; aryl-acylamidase (EC 3.5.1.13); glutaminase (EC 3.5.1.2) [Homo sapiens ASNS, QRSL1, GLS, GLS2, CAD; Mus musculus Asns, Qrsl1, Gls, Gls2, Cad; Saccharomyces cerevisiae S288C HER2, HIS7, URA2, SNO1, SNO2, SNO3; Escherichia coli K-12 glsA1, glsA2, hisH; Arabidopsis thaliana GATA, HISN4, PDX2; Bacillus subtilis subsp. subtilis str. 168 gatA, glsA1, glsA2, hisH, pdxT, purQ]; N4-(beta-N-acetylglucosaminyl)-L-asparaginase (EC 3.5.1.26) [Homo sapiens AGA; Mus musculus Aga]; omega-amidase (EC 3.5.1.3) [Homo sapiens NIT2; Mus musculus Nit2; Saccharomyces cerevisiae S288C NIT3; Escherichia coli K-12 yafV; Arabidopsis thaliana NLP3]; glutamin-(asparagin-)ase (EC 3.5.1.38); cyanoalanine nitrilase (EC 3.5.5.4) [Arabidopsis thaliana NIT4]: L-asparagine + H2O = L-aspartate + NH3
   note: natural substrates
   ids: KEGG R00485; MetaCyc ASPARAGHYD-RXN; SABIO-RK 917; BRENDA BR22679
- N4-(beta-N-acetylglucosaminyl)-L-asparaginase (EC 3.5.1.26) [Homo sapiens AGA; Mus musculus Aga]: N4-(beta-N-acetyl-D-glucosaminyl)-L-asparagine + H2O = N-acetyl-beta-D-glucosaminylamine + L-aspartate
   note: natural substrates
   ids: KEGG R03421; MetaCyc 3.5.1.26-RXN; SABIO-RK 3220; BRENDA BR22685
- aspartate transaminase (EC 2.6.1.1) [Homo sapiens GOT1L1, GOT1, GOT2; Mus musculus Got1l1, Got1, Got2; Saccharomyces cerevisiae S288C AAT2, AAT1; Escherichia coli K-12 aspC; Arabidopsis thaliana ASP1, ASP2, ASP3, ASP4, ASP5, PAT; Bacillus subtilis subsp. subtilis str. 168 aspB, yhdR]; 4-aminobutyrate-2-oxoglutarate transaminase (EC 2.6.1.19) [Homo sapiens ABAT; Mus musculus Abat; Saccharomyces cerevisiae S288C UGA1; Escherichia coli K-12 gabT, puuE; Bacillus subtilis subsp. subtilis str. 168 gabT]; alanine transaminase (EC 2.6.1.2) [Homo sapiens GPT, GPT2; Mus musculus Gpt, Gpt2; Saccharomyces cerevisiae S288C ALT1; Escherichia coli K-12 alaA, alaC; Arabidopsis thaliana ALAAT1, ALAAT2, GGAT1, GGAT2]; 2-aminoadipate transaminase (EC 2.6.1.39) [Homo sapiens AADAT; Mus musculus Aadat; Saccharomyces cerevisiae S288C ARO8]; branched-chain-amino-acid transaminase (EC 2.6.1.42) [Homo sapiens BCAT1, BCAT2; Mus musculus Bcat1, Bcat2; Saccharomyces cerevisiae S288C BAT1, BAT2; Escherichia coli K-12 ilvE; Arabidopsis thaliana BCAT1, BCAT2, BCAT3, BCAT5, BCAT6; Bacillus subtilis subsp. subtilis str. 168 ilvE, ilvK]; tyrosine transaminase (EC 2.6.1.5) [Homo sapiens TAT; Mus musculus Tat; Arabidopsis thaliana ISS1, TAT]; aromatic-amino-acid transaminase (EC 2.6.1.57) [Saccharomyces cerevisiae S288C ARO8, ARO9; Escherichia coli K-12 tyrB]; cysteine-conjugate transaminase (EC 2.6.1.75); aspartate-prephenate aminotransferase (EC 2.6.1.78) [Arabidopsis thaliana PAT]; glutamate-prephenate aminotransferase (EC 2.6.1.79) [Arabidopsis thaliana PAT]: L-aspartate + 2-oxoglutarate = oxaloacetate + L-glutamate
   note: natural substrates
   ids: KEGG R00355; MetaCyc ASPAMINOTRANS-RXN,RXN-13697; SABIO-RK 825; BRENDA BR47671,BS377429
Gene names in square brackets are Swiss-Prot proteins with that EC number.